AMP biosynthesis via salvage pathway in Trichlorobacter lovleyi (strain ATCC BAA-1151 / DSM 17278 / SZ) (Geobacter lovleyi)

Class: Purine metabolism

Sub-pathway: AMP from ADP
Step 1 of 1: Adenylate kinase, gene adk (Glov_1367), UniProt B3E851, EC 2.7.4.3
  AMP + ATP = 2 ADP [RHEA:12973]
  Location: Cytoplasm
  Evidence for the pathway: by sequence model

Sub-pathway: AMP from adenine
Step 1 of 1: Adenine phosphoribosyltransferase, gene apt (Glov_1084), UniProt B3E683, EC 2.4.2.7
  AMP + diphosphate = 5-phospho-alpha-D-ribose 1-diphosphate + adenine [RHEA:16609]
  Location: Cytoplasm
  Function: Catalyzes a salvage reaction resulting in the formation of AMP, that is energically less costly than de novo synthesis.
  Evidence for the pathway: by sequence model
